Ortholog: Poxviridae uracil-DNA glycosylase
KEGG ortholog K25266
Symbol: UNG
EC: 3.2.2.27

Pathways:
* Viral replication (map03240)

Functional classification:
* KEGG Orthology (KO) > Brite Hierarchies > Viral protein families > Viral proteins
* Enzymes > 3. Hydrolases > 3.2  Glycosylases > 3.2.2  Hydrolysing N-glycosyl compounds > 3.2.2.27  uracil-DNA glycosylase
* Viral proteins > dsDNA viruses > Poxviridae

References:
* De Silva FS and Moss B. Effects of vaccinia virus uracil DNA glycosylase catalytic site and deoxyuridine triphosphatase deletion mutations individually and together on replication in active and quiescent cells and pathogenesis in mice. Virol J 5:145 (2008) doi:10.1186/1743-422X-5-145
